RHEA:16817: phosphogluconate 2-dehydrogenase

Enzyme classification: EC 1.1.1.43, phosphogluconate 2-dehydrogenase
Equation: 6-phospho-D-gluconate + NADP(+) = 6-phospho-2-dehydro-D-gluconate + NADPH + H(+)
Participants:
- 6-phospho-D-gluconate [6-phosphonatooxy-D-gluconate]: CHEBI:58759; formula C6H10O10P, charge -3; SMILES O=C([O-])[C@H](O)[C@@H](O)[C@H](O)[C@H](O)COP(=O)([O-])[O-]
- NADP(+) [NADP(3−)]: CHEBI:58349; formula C21H25N7O17P3, charge -3; SMILES NC(=O)c1ccc[n+]([C@@H]2O[C@H](COP(=O)([O-])OP(=O)([O-])OC[C@H]3O[C@@H](n4cnc5c(N)ncnc54)[C@H](OP(=O)([O-])[O-])[C@@H]3O)[C@@H](O)[C@H]2O)c1
- 6-phospho-2-dehydro-D-gluconate [6-phospho-2-dehydro-D-gluconate(3−)]: CHEBI:20750; formula C6H8O10P, charge -3; SMILES O=C([O-])C(=O)[C@@H](O)[C@H](O)[C@H](O)COP(=O)([O-])[O-]
- NADPH [NADPH(4−)]: CHEBI:57783; formula C21H26N7O17P3, charge -4; SMILES NC(=O)C1=CN([C@@H]2O[C@H](COP(=O)([O-])OP(=O)([O-])OC[C@H]3O[C@@H](n4cnc5c(N)ncnc54)[C@H](OP(=O)([O-])[O-])[C@@H]3O)[C@@H](O)[C@H]2O)C=CC1
- H(+) [hydron]: CHEBI:15378; formula H, charge 1; SMILES [H+]
Reaction SMILES (left to right): O=C([O-])[C@H](O)[C@@H](O)[C@H](O)[C@H](O)COP(=O)([O-])[O-].NC(=O)C1=CC=C[N+]([C@@H]2O[C@H](COP(=O)([O-])OP(=O)([O-])OC[C@H]3O[C@@H](N4C=NC5=C4N=CN=C5N)[C@H](OP(=O)([O-])[O-])[C@@H]3O)[C@@H](O)[C@H]2O)=C1>>O=C([O-])C(=O)[C@@H](O)[C@H](O)[C@H](O)COP(=O)([O-])[O-].NC(=O)C1=CN([C@@H]2O[C@H](COP(=O)([O-])OP(=O)([O-])OC[C@H]3O[C@@H](N4C=NC5=C4N=CN=C5N)[C@H](OP(=O)([O-])[O-])[C@@H]3O)[C@@H](O)[C@H]2O)C=CC1.[H+]
Status: approved, chemically balanced.
Gene Ontology function: GO:0004090 carbonyl reductase (NADPH) activity
Cross-references: MetaCyc 1.1.1.43-RXN; KEGG R02034
Specific form of: a secondary alcohol + NADP(+) = a ketone + NADPH + H(+) (RHEA:19257)

Literature: PMID:13894458
